Flame Retardants
Salmo salar, Comparative Toxicogenomics Database, MeSH D005411

Flame Retardants results in decreased expression of mRNA:
- CGA, NBL1 (PMID 21767471)

Flame Retardants results in increased expression of mRNA:
- CYP1A, PUM3 (PMID 21767471)
